Pombe-galactomannans (cpd36683) in ModelSEED biochemistry

formula C42H70O36R2, charge 0; SMILES *OC[C@H]1O[C@H](OC[C@H]2OC(OC[C@H]3O[C@H](OC[C@H]4O[C@H](OC[C@H]5O[C@H](O*)[C@@H](O)[C@@H](O)[C@@H]5O)[C@@H](O)[C@@H](O)[C@@H]4O)[C@@H](O[C@H]4O[C@H](CO)[C@H](O)[C@H](O[C@@H]5O[C@H](CO)[C@H](O)[C@H](O)[C@H]5O)[C@H]4O)[C@@H](O)[C@@H]3O)[C@@H](O)[C@@H](O)[C@@H]2O)[C@@H](O)[C@@H](O)[C@@H]1O

Synonyms: a beta-Gal-(1->3)-alpha-Gal-(1->2)-[alpha-(1->6)-oligomannan]; an S. pombe N-linked galactomannan

MetaCyc Pombe-galactomannans

Formed in:
- UDP-D-galactopyranose + Gal-1-2-alpha-1-6-oligomannan <=> UDP + H+ + Pombe-galactomannans (rxn47846)
Consumed in:
- Phosphoenolpyruvate + Pombe-galactomannans <=> Phosphate + Pombe-pyruvoyl-galactomannans (rxn45497, EC 2.5.1.M20)